Network of transcriptional NR1I3-mediated response elicited by pesticides (here shown: IMZ) in rat liver, as computed with Ingenuity Pathway Analysis software
Transcriptomics analysis of hepatotoxicity induced by the pesticides imazalil, thiacloprid and clothianidin alone or in binary mixtures in a 28-day study in female Wistar rats. Jimmy Alarcan, et al. Arch Toxicol. 2021;95(3):1039-1053. PMC7904562, F5

Network of transcriptional NR1I3-mediated response elicited by pesticides (here shown: IMZ) in rat liver, as computed with Ingenuity Pathway Analysis software. Continuous lines indicate direct functional relationships, dashed lines indicate indirect relationships (i.e., do not require physical contact between the two molecules, as defined by IPA). Network nodes are labeled with the gene name and the functional classification of genes is denoted by their different shapes. The human genes CYP2B6, CYP2C19, CYP3A5, GSTA5 and GSTM5 correspond to the rat genes Cyp2b2, Cyp2b6, Cyp3a23/3a1, Gsta2, and Gstm1, respectively

Text mining of the figure suggests these Homo sapiens genes: MED1, GSTM5, CYP3A5, CYP1A1, EPHX1, CYP2B6, APP
Text mining of the figure suggests these Mus musculus genes: Med1, Gstm5, Cyp1a1, Ephx1, App
